(R)-3-hydroxy-cis-dodec-5-enoyl-[acyl-carrier protein] (cpd15366) in ModelSEED biochemistry

formula C23H41N2O9PRS, charge -1, mass 553.0

BiGG 3hcddec5eACP

Formed in:
- NADPH + H+ + 3-oxo-cis-dodec-5-enoyl-[acyl-carrier protein] <=> NADP + (R)-3-hydroxy-cis-dodec-5-enoyl-[acyl-carrier protein] (rxn07987, EC 1.1.1.100)
Consumed in:
- (R)-3-hydroxy-cis-dodec-5-enoyl-[acyl-carrier protein] <=> H2O + trans-3-cis-5-dodecenoyl-[acyl-carrier protein] (rxn07976, EC 4.2.1.61)
- CoA + H+ + (R)-3-hydroxy-cis-dodec-5-enoyl-[acyl-carrier protein] <=> ACP + (R)-Hydroxydodecanoyl-5-en-CoA (rxn12754)